MNXR174078: UDP-GlcNAc:mannoside alpha1-6 acetylglucosaminyltransferase

Reaction: UDP (MNXM1102128) + H(+) (MNXM1) + NAc-Glc-Man-Man-R (MNXM588014) = UDP-N-acetyl-alpha-D-glucosamine (MNXM1104529) + 6-a-D-mannosyl-b-D-mannosyl-R (MNXM488873)
Mass and charge balanced.
EC numbers: 2.4.1.143 (alpha-1,6-mannosyl-glycoprotein 2-beta-N-acetylglucosaminyltransferase)

The same reaction in each source database:
- ModelSEED rxn17523 (UDP-GlcNAc:mannoside alpha1-6 acetylglucosaminyltransferase; 2.4.1.143-RXN.c; GnTII; N-acetylglucosaminyltransferase II; N-glycosyl-oligosaccharide-glycoprotein N-acetylglucosaminyltransferase II; UDP-N-acetyl-D-glucosamine:6-(alpha-D-mannosyl)-beta-D-mannosyl-glycoprotein 2-beta-N-acetyl-D-glucosaminyltransferase; acetylglucosaminyltransferase II; alpha-1,6-mannosyl-glycoprotein 2-beta-N-acetylglucosaminyltransferase; alpha-1,6-mannosyl-glycoprotein beta-1,2-N-acetylglucosaminyltransferase; uridine diphosphoacetylglucosamine-alpha-1,6-mannosylglycoprotein beta-1-2-N-acetylglucosaminyltransferase; uridine diphosphoacetylglucosamine-alpha-D-mannoside beta1-2-acetylglucosaminyltransferase; uridine diphosphoacetylglucosamine-mannoside alpha1->6-acetylglucosaminyltransferase): UDP-N-acetylglucosamine + 6-a-D-mannosyl-b-D-mannosyl-R = UDP + NAc-Glc-Man-Man-R
- ModelSEED rxn37923 (2.4.1.143-RXN.e; GnTII; N-acetylglucosaminyltransferase II; N-glycosyl-oligosaccharide-glycoprotein N-acetylglucosaminyltransferase II; UDP-GlcNAc:mannoside alpha1-6 acetylglucosaminyltransferase; UDP-N-acetyl-D-glucosamine:6-(alpha-D-mannosyl)-beta-D-mannosyl-glycoprotein 2-beta-N-acetyl-D-glucosaminyltransferase; acetylglucosaminyltransferase II; alpha-1,6-mannosyl-glycoprotein 2-beta-N-acetylglucosaminyltransferase; alpha-1,6-mannosyl-glycoprotein beta-1,2-N-acetylglucosaminyltransferase; uridine diphosphoacetylglucosamine-alpha-1,6-mannosylglycoprotein beta-1-2-N-acetylglucosaminyltransferase; uridine diphosphoacetylglucosamine-alpha-D-mannoside beta1-2-acetylglucosaminyltransferase; uridine diphosphoacetylglucosamine-mannoside alpha1->6-acetylglucosaminyltransferase): UDP-N-acetylglucosamine + 6-a-D-mannosyl-b-D-mannosyl-R = UDP + NAc-Glc-Man-Man-R
